Organism: Methylorubrum extorquens (strain PA1) (Methylobacterium extorquens)

Sub-pathway: L-glutamate 5-semialdehyde from L-glutamate
Step 2 of 2: Gamma-glutamyl phosphate reductase, gene proA (Mext_2868), UniProt A9W6Q2, EC 1.2.1.41
  L-glutamate 5-semialdehyde + phosphate + NADP(+) = L-glutamyl 5-phosphate + NADPH + H(+) [RHEA:19541]
  Location: Cytoplasm
  Function: Catalyzes the NADPH-dependent reduction of L-glutamate 5-phosphate into L-glutamate 5-semialdehyde and phosphate. The product spontaneously undergoes cyclization to form 1-pyrroline-5-carboxylate.
  Evidence for the pathway: by sequence model

Pathway: L-proline biosynthesis (amino-acid biosynthesis) in Methylorubrum extorquens (strain PA1) (Methylobacterium extorquens).
